bafetinib
Homo sapiens, Comparative Toxicogenomics Database, MeSH C506918

Bafetinib results in decreased phosphorylation of protein:
- LYN (PMID 31672514)

Effects on cell and tissue processes:
- [Benzoates analog results in increased susceptibility to bafetinib] which results in increased negative regulation of cell population proliferation, in Myeloid Cells, Cell Line, Tumor (PMID 29472718)
